MNXR115805: D-sorbitol dehydrogenase

Reaction: NADH + H(+) + keto-D-sorbose = D-iditol + NAD(+)
Mass and charge balanced.
Compounds:
- NADH (MNXM10; chebi:57945), C21H27N7O14P2, charge -2, SMILES NC(=O)C1=CN([C@@H]2O[C@H](COP(=O)([O-])OP(=O)([O-])OC[C@H]3O[C@@H](N4C=NC5=C4N=CN=C5N)[C@H](O)[C@@H]3O)[C@@H](O)[C@H]2O)C=CC1
- H(+) (MNXM1; mnx:PROTON), H, charge 1, SMILES [H+]
- keto-D-sorbose (MNXM5703; chebi:13022), C6H12O6, charge 0, SMILES O=C(CO)[C@H](O)[C@@H](O)[C@H](O)CO
- D-iditol (MNXM3573; chebi:17459), C6H14O6, charge 0, SMILES OC[C@@H](O)[C@H](O)[C@@H](O)[C@H](O)CO
- NAD(+) (MNXM8; chebi:57540), C21H26N7O14P2, charge -1, SMILES NC(=O)C1=CC=C[N+]([C@@H]2O[C@H](COP(=O)([O-])OP(=O)([O-])OC[C@H]3O[C@@H](N4C=NC5=C4N=CN=C5N)[C@H](O)[C@@H]3O)[C@@H](O)[C@H]2O)=C1
EC numbers: 1.1.1.14 (L-iditol 2-dehydrogenase); 1.1.1.15 (D-iditol 2-dehydrogenase)

The same reaction in each source database:
- MetaCyc D-IDITOL-2-DEHYDROGENASE-RXN: D-Iditol + NAD+ = keto-D-sorbose + NADH + H+
- Rhea 12725: D-iditol + NAD(+) = keto-D-sorbose + NADH + H(+)
- SABIO-RK 2756: NAD+ + D-Iditol = NADH + H+ + D-Sorbose
- ModelSEED rxn19371 (D-sorbitol dehydrogenase; D-IDITOL-2-DEHYDROGENASE-RXN.c; D-iditol 2-dehydrogenase; D-iditol:NAD+ 2-oxidoreductase): NAD + D-Iditol = NADH + H+ + Sorbose
